Gene cluster studied by experiment.
Organism: Bifidobacterium breve UCC2003
Genome: NC_020517.1, 389206-393826
Loci: BBR_RS11735-BBR_RS11745 (Bbr_0283-Bbr_0285)
Evidence: enzyme activity assay, clone and expression
PMID: 32385941

Genes in order:

BBR_RS11735, 1-1119 (-): transcription factor, LacI,DBD-SUPERFAMILY + 0036955
BBR_RS11740, 1282-2727 (-): transporter, TC 2.A.2.3.2
BBR_RS11745, 2801-4621 (-): CAZyme, GH2

Together, these records describe beta-galactooligosaccharide degradation locus of Bifidobacterium breve UCC2003 (PUL0606).